Pathway figure: Metabolic Alterations in Sepsis
Paper: Metabolic Alterations in Sepsis. Weronika Wasyluk, et al. J Clin Med. 2021 Jun;10(11):2412. PMC8197843, F3

Caption: Glucose metabolism. (A) Physiological conditions. Glycolysis is the conversion of glucose into pyruvate. In some cases, for example, when glycolysis occurs anaerobically or in cells incapable of pyruvate oxidation, pyruvate may be converted to lactate by the enzyme lactate dehydrogenase (LDH). Blood lactate (mainly formed in skeletal muscle) is taken up by the liver, converted to pyruvate and incorporated into the gluconeogenesis pathway (Cori cycle). In other cases, the pyruvate formed in the cytosol is transported to the mitochondria by a proton symporter. In the mitochondrion, pyruvate undergoes oxidative decarboxylation to acetyl-CoA mediated by the multi-enzyme pyruvate dehydrogenase complex (PDC). Oxidation of pyruvate to acetyl-CoA connects glycolysis with the tricarboxylic acid (TCA) cycle []. (B) Sepsis. This is due, inter alia, to a decrease in pyruvate dehydrogenase complex (PDC) activity. One explanation is the phosphorylation of the enzyme by pyruvate dehydrogenase kinases (PDKs) and its decreased expression in sepsis. Moreover, in sepsis, the hypoxia-inducible factor 1α (HIF-1α) is activated, which is one of the main mediators of glycolysis. HIF-1α regulates the expression of genes of enzymes related to glycolysis (hexokinase, phosphofructokinase-1, glucose-6-phosphate dehydrogenase, lactate dehydrogenase, pyruvate dehydrogenase kinase, glutamate transporter-1). The intensification of glycolysis in combination with the failure of entering pyruvate to the tricarboxylic acid (TCA) cycle increases the formation of lactate. A decrease in hepatic lactate-based gluconeogenesis has been reported. This increases the production of lactate, while blocking the main routes of its disposal, which results in an increase in its concentration in the blood. Legend: gray color—inefficient cellular processes; green color—increasing the activity of the process or enzyme.
